Organism: Arabidopsis thaliana
Cofactors: Mg2+
EC: 6.3.5.5

Function:
Involved in arginine biosynthesis. Required for mesophyll development.

Reactions catalysed:
L-Glutamine + Hydrogen carbonate + Water + Adenosine triphosphate => Carbamoyl phosphate + L-Glutamic acid + Phosphate + Adenosine diphosphate

Enzyme or complex: Carbamoyl-phosphate synthase  (Carbamoyl-phosphate synthase large chain, chloroplastic, CARB, UniProt Q42601)